Lactosyl-Ceramides (cpd27394) in ModelSEED biochemistry

formula C31H56NO13R, charge 0; SMILES *C(=O)N[C@@H](CO[C@@H]1O[C@H](CO)[C@@H](O[C@@H]2O[C@H](CO)[C@H](O)[C@H](O)[C@H]2O)[C@H](O)[C@H]1O)[C@H](O)/C=C/CCCCCCCCCCCCC

Synonyms: a beta-D-galactosyl-(1->4)-beta-D-glucosyl-(1<->1)-ceramide; a beta-D-galactosyl-1,4-beta-D-glucosylceramide; a lactosyl ceramide; a lactosyl-N-acylsphingosine; a lactosylceramide; a p histo-blood group antigen

MetaCyc Lactosyl-Ceramides

Formed in:
- H2O + D-GALACTOSYL-D-GALACTOSYL-D-GLUCOSYL-N-A <=> beta D-Galactose + Lactosyl-Ceramides (rxn17965, EC 3.2.1.47)
- UDP-galactose + Glucosyl-Cermaides <=> UDP + H+ + Lactosyl-Ceramides (rxn22401, EC 2.4.1.274)
- H2O + Trihexosylceramide <=> Galactose + Lactosyl-Ceramides (rxn42968, EC 3.2.1.47)
- Glucocerebroside + UDP-D-galactopyranose <=> UDP + H+ + Lactosyl-Ceramides (rxn44259, EC 2.4.1.274)
Consumed in:
- UDP-N-acetylglucosamine + Lactosyl-Ceramides <=> UDP + H+ + Ceramidetrihexoside (rxn17559, EC 2.4.1.206)
- UDP-galactose + Lactosyl-Ceramides <=> UDP + H+ + Trihexosylceramide (rxn17579, EC 2.4.1.228)
- CMP-N-acetylneuraminate + Lactosyl-Ceramides <=> CMP + H+ + Neu5Ac-alpha2->6Gal-beta1->4Glc-beta1->1'Cer (rxn17630, EC 2.4.99.11)
- CMP-N-acetylneuraminate + Lactosyl-Ceramides <=> CMP + H+ + GM3 (rxn17637, EC 2.4.99.9)
- Lactosyl-Ceramides + UDP-GalNAc <=> UDP + H+ + GA2 (rxn43808)
- Lactosyl-Ceramides + UDP-D-galactopyranose <=> UDP + H+ + Trihexosylceramide (rxn46504, EC 2.4.1.228)